Nucleotides in Plasmodium falciparum 3D7
Subsystem of iAM_Pf480, a genome-scale metabolic model of Plasmodium falciparum 3D7. It holds 4 reactions and 5 genes.
The model file names no subsystems; reactions are grouped by the subsystem or pathway that their identifiers have in BiGG, VMH, KEGG or MetaCyc, so a group may be only a fragment of its pathway.

1. Adentylate kinase  GTP, EC 2.7.4.10, 2.7.4.4
   AMP + GTP ⇌ ADP + GDP  (mitochondria)
   Genes: GAK
   Rhea 29865, 29863; MetaNetX MNXR95452

2. Adenosine monophosphate deaminase, EC 3.5.4.17, 3.5.4.6
   AMP + H2O + H+ → IMP + Ammonium  (cytosol)
   Genes: AMPD
   Rhea 14777, 14779; KEGG R00181; MetaNetX MNXR95824

3. Ap4A hydrolase, asymmetrically, EC 3.6.1.61, 3.6.1.17
   P1,P4-Bis(5'-adenosyl) tetraphosphate + H2O → AMP + ATP + 2 H+  (cytosol)
   Genes: Ap4AH
   Rhea 32040, 32042; KEGG R00184; MetaNetX MNXR95857

4. Thioredoxin reductase  NADPH, EC 1.8.1.9, 1.6.4.5
   H+ + NADPH + Oxidized thioredoxin → NADP+ + Reduced thioredoxin  (mitochondria)
   Genes: TRX2 and TRXR
   KEGG R02016; MetaNetX MNXR104766

Genes: GAK, AMPD, Ap4AH, TRX2, TRXR